Curated chemical-gene interactions, Comparative Toxicogenomics Database
Organism: Rattus norvegicus

The compound affects the expression of protein:
- Il10 (PMID 15021963)

The compound results in increased expression of mRNA:
- Ppargc1a (PMID 17446185)

Interactions in context:
- the compound binds to and results in increased activity of ADRB2 protein (PMID 16007677)
- the compound binds to and results in increased activity of ADRB3 protein (PMID 7815362)
- the compound inhibits the reaction [Lipopolysaccharides results in decreased activity of CYP1A1 protein] (PMID 15710352)
- Propranolol inhibits the reaction [the compound inhibits the reaction [Lipopolysaccharides results in decreased activity of CYP1A1 protein]] (PMID 15710352)
- the compound inhibits the reaction [Lipopolysaccharides results in decreased activity of CYP1A2 protein] (PMID 15710352)
- Propranolol inhibits the reaction [the compound inhibits the reaction [Lipopolysaccharides results in decreased activity of CYP1A2 protein]] (PMID 15710352)
- the compound inhibits the reaction [3-acetylpyridine results in increased expression of GAD1 mRNA] (PMID 8774452)
- the compound inhibits the reaction [Reserpine results in increased expression of GAD1 mRNA] (PMID 8774452)
- Propranolol inhibits the reaction [the compound inhibits the reaction [3-acetylpyridine results in increased expression of GAD1 mRNA]] (PMID 8774452)
- the compound inhibits the reaction [Lipopolysaccharides results in increased expression of IL1B protein] (PMID 15021963)
- the compound inhibits the reaction [Lipopolysaccharides results in increased expression of IL6 protein] (PMID 15021963)
- the compound affects the reaction [Lipopolysaccharides affects the localization of RELA protein] (PMID 15710352)
- the compound inhibits the reaction [Lipopolysaccharides results in increased expression of TNF mRNA] (PMID 15710352)
- the compound inhibits the reaction [Lipopolysaccharides results in increased expression of TNF protein] (PMID 15021963)

Effects on cell and tissue processes:
- [the compound results in increased activity of ADRB1 protein] which results in increased apoptotic process, in Myocytes, Cardiac (PMID 15591297)
- [the compound results in increased activity of ADRB2 protein] which results in increased apoptotic process, in Myocytes, Cardiac (PMID 15591297)
- the compound results in increased apoptotic process, in Myocytes, Cardiac (PMID 15591297)
- the compound results in increased apoptotic process, in Muscle, Skeletal, Muscle Cells (PMID 15591297)
- the compound results in increased regulation of blood pressure, in Cardiovascular System (PMID 2472529)
- the compound promotes the reaction [Epinephrine results in increased vasoconstriction], in Blood Vessels (PMID 2472529)
- the compound inhibits the reaction [Isoproterenol results in increased vasodilation], in Blood Vessels (PMID 2472529)

Compound: Clenbuterol (MeSH D002976)
